Schematic representation of the ergosterol biosynthetic pathway in C
Identification and Characterization of Four Azole-Resistant erg3 Mutants of Candida albicans . Claire M. Martel, et al. Antimicrob Agents Chemother. 2010 Nov;54(11):4527-4533. PMC2976150, F1

Schematic representation of the ergosterol biosynthetic pathway in C. albicans. (A) Sterol intermediates that accumulate with perturbation of sterol Δ5,6-desaturase (Erg3p) function but without azole inhibition of 14α-demethylase (Erg11p) activity. (B) Sterol intermediates that accumulate with azole inhibition of Erg11p. Here, perturbation of Erg3p function circumvents build-up of the fungistatic sterol 14α-methylergosta-8,24(28)-dien-3β,6α-diol. Note that ordinarily, eburicol (not lanosterol) is the substrate for C. albicans Erg11p. Open arrow, sterol Δ5,6-desaturase (ERG3) step; broken arrows, multiple enzymatic steps; solid arrows, single enzymatic step.

Automatic matches of the figure's words to Homo sapiens gene names (unchecked): MSMO1, KCNH6, ERG
